A biochemical reaction

## Equation
NAD+ + Glycine + [Protein]-L-cysteine <=> ADP-5-ethyl-4-methylthiazole-2-carboxylate + Nicotinamide + [Protein]-dehydroalanine + 3 H2O

## Compounds
  H2O (C00001, H2O)
  NAD+ (C00003, C21H28N7O14P2)
  Glycine (C00037, C2H5NO2)
  Nicotinamide (C00153, C6H6N2O)
  [Protein]-L-cysteine (C02743, C4H6N2O2SR2)
  ADP-5-ethyl-4-methylthiazole-2-carboxylate (C20784, C17H22N6O12P2S)
  [Protein]-dehydroalanine (C21861, C4H4N2O2R2)

## Substrate-product pairs
  NAD+ / Nicotinamide (RC00033)
  NAD+ / ADP-5-ethyl-4-methylthiazole-2-carboxylate (RC03253)
  Glycine / ADP-5-ethyl-4-methylthiazole-2-carboxylate (RC03254)

## Pathways
  Thiamine metabolism (map00730)
  Metabolic pathways (map01100)
  Biosynthesis of cofactors (map01240)

## Modules
  Thiamine biosynthesis, plants, AIR (+ NAD+) => TMP/thiamine/TPP (M00897)
  Thiamine biosynthesis, pyridoxal-5P => TMP/thiamine/TPP (M00898)

The reaction described above: NAD+:glycine ADP-D-ribosyltransferase (dehydroalanine-producing)
KEGG reaction R10685

## Enzymes
  cysteine-dependent adenosine diphosphate thiazole synthase (EC 2.4.2.60)

## Orthologs
  cysteine-dependent adenosine diphosphate thiazole synthase (THI4, THI1, K03146): budding yeast THI4; Arabidopsis THI1

## Comment
  thiamine thiazole synthase
  multi-step reaction
  Sulfur donor is enzyme itself (one cystein residue looses H2S to form dehydroalanie residue)

## Cross-references
  RHEA: 55711
